DDX39A: innate immunity interactions
Curated in InnateDB. Organism: Homo sapiens.

ADRB2 physically associates with DDX39A (physical association). coimmunoprecipitation, epithelial cell, embryonic kidney cell line, PMID 23798571
EEB physically associates with DDX39A (physical association). anti bait coimmunoprecipitation, epithelial cell, prostate gland, PMID 24457600